Organism: Staphylococcus epidermidis (strain ATCC 35984 / DSM 28319 / BCRC 17069 / CCUG 31568 / BM 3577 / RP62A)

Sub-pathway: D-glyceraldehyde 3-phosphate and glycerone phosphate from D-tagatose 6-phosphate
Step 1 of 2: Tagatose-6-phosphate kinase, gene lacC (SERP1793), UniProt Q5HM37, EC 2.7.1.144
  D-tagatofuranose 6-phosphate + ATP = D-tagatofuranose 1,6-bisphosphate + ADP + H(+) [RHEA:12420]
  Evidence for the pathway: by sequence model
Step 2 of 2: Tagatose 1,6-diphosphate aldolase, gene lacD (SERP1792), UniProt Q5HM38, EC 4.1.2.40
  D-tagatofuranose 1,6-bisphosphate = D-glyceraldehyde 3-phosphate + dihydroxyacetone phosphate [RHEA:22948]
  Evidence for the pathway: by sequence model

Pathway: D-tagatose 6-phosphate degradation (carbohydrate metabolism) in Staphylococcus epidermidis (strain ATCC 35984 / DSM 28319 / BCRC 17069 / CCUG 31568 / BM 3577 / RP62A).
